Other reactions (part 20 of 36)

ModelSEED model template for human. Each reaction is followed by the functional roles that bring it into a model.

34-DHB-AsbD-Proteins + N8,N'8-citryl-bis(spermidine) <=> H+ + N1-(3,4-dihydroxybenzoyl)-N8,N'8-citryl-bis(spermidine) + Holo-AsbD-Proteins (rxn21040; gapfilling)
H2O + Vitamin K1 oxide + CPD-11500 <=> O2 + CO2 + CPD-11501 + Protein-Glutamates (rxn21041; gapfilling)
2 H+ + 2 Malonyl-CoA + Hexanoyl-CoA => 3 CoA + 2 CO2 + triketide pyrone (rxn21043; gapfilling)
3 H+ + 3 Malonyl-CoA + Hexanoyl-CoA => 4 CoA + 3 CO2 + tetraketide pyrone (rxn21044; gapfilling)
CPD-10359 + CPD-10414 <=> 2 H+ + PA-N (rxn21046; gapfilling)
3 H+ + Anthocyanidins <=> CPD-10414 (rxn21053; gapfilling)
5 H+ + Ephdine <=> (-)-Epigallocatechin (rxn21054; gapfilling)
O2 + OPC8-CoA => H2O2 + OPC8-trans-2-enoyl-CoA (rxn21058; gapfilling)
CoA + OPC8-3-ketoacyl-CoA <=> Acetyl-CoA + OPC6-CoA (rxn21062; gapfilling)
CoA + OPC6-3-ketoacyl-CoA <=> Acetyl-CoA + OPC4-CoA (rxn21063; gapfilling)
O2 + OPC6-CoA => H2O2 + OPC6-trans-2-enoyl-CoA (rxn21069; gapfilling)
O2 + OPC4-CoA => H2O2 + OPC4-trans-2-enoyl-CoA (rxn21071; gapfilling)
H2O + IAA methyl ester <=> H+ + Methanol + Indoleacetate (rxn21076; gapfilling)
ATP + phosphoserine + CYS-tRNAs <=> PPi + AMP + H+ + L-SEP-tRNACys (rxn21077; gapfilling)
H+ + H2S + L-SEP-tRNACys <=> Phosphate + Charged-CYS-tRNAs (rxn21078; gapfilling)
2-Oxoglutarate + 3-Hydroxykynurenine <=> L-Glutamate + 4-(2-Amino-3-hydroxyphenyl)-2,4-dioxobutanoate (rxn21079; gapfilling)
H2O + Myristoyl-ACPs <=> H+ + Myristic acid + ACP (rxn21082; gapfilling)
H2O + Lecithin <=> 2-Acylglycero-Phosphocholines + Fatty-Acid-Anions (rxn21083; gapfilling)
heptaketide pyrone => H+ + heptaketide pyrone intermediate (rxn21085; gapfilling)
H+ + heptaketide pyrone intermediate => CO2 + 2-acetonyl-7-hydroxy-5-methylchromone (rxn21086; gapfilling)
H2O + Aloesin => 2-acetonyl-7-hydroxy-5-methylchromone + D-Glucose (rxn21087; gapfilling)
Arsenate + Red-Thioredoxin <=> Arsenite + Ox-Thioredoxin (rxn21091; gapfilling)
O2 + beta-Carotene => beta-Ionone + beta-apo-10'-carotenal (rxn21095; gapfilling)
UDP-galactose + N-Glycans <=> UDP + Galactose-beta-13-N-glycans (rxn21106; gapfilling)
H2O + 4-methylumbelliferyl glucoside => beta-D-Glucose + Hymecromone (rxn21109; gapfilling)
3-phosphoadenylylsulfate + Serotonin => Adenosine 3-5-bisphosphate + H+ + 1H-indol-5-ol, 3-(2-aminoethyl)-, hydrogen sulfate (ester) (rxn21113; gapfilling)
L-Cysteine + 5-Hydroxyindoleacetaldehyde <=> H2O + 5-hydroxyindole thiazolidine carboxylate (rxn21115; gapfilling)
3-phosphoadenylylsulfate + 1H-indole-3-ethanol, 5-hydroxy- => Adenosine 3-5-bisphosphate + H+ + 5-hydroxytryptophol sulfate (rxn21118; gapfilling)
UDPglucuronate + 1H-indole-3-ethanol, 5-hydroxy- <=> UDP + H+ + 5-hydroxytryptophol glucuronide (rxn21120; gapfilling)
2 Fe-protoporphyrin IX <=> beta-hematin (rxn21121; gapfilling)
Phosphate + GDP-glucose => GDP + H+ + Glucose-1-P (rxn21122; gapfilling)
Acetyl-CoA + 4 H+ + 5 Malonyl-CoA => H2O + 6 CoA + 5 CO2 + hexaketide pyrone (rxn21128; gapfilling)
Acetyl-CoA + 3 H+ + 5 Malonyl-CoA => O2 + 6 CoA + 6 CO2 + 1,8-Dihydroxy-3-methylnaphthalene (rxn21129; gapfilling)
1,8-Dihydroxy-3-methylnaphthalene => Plumbagin (rxn21130; gapfilling)
H2O + L-1-PHOSPHATIDYL-GLYCEROL <=> H+ + Glycerol-3-phosphate + 1,2-Diacyl-sn-glycerol (rxn21131; gapfilling)
L-Malate + NAD-P-OR-NOP <=> Oxaloacetate + H+ + NADH-P-OR-NOP (rxn21133; gapfilling)
Phenylpyruvate + Donor-H2 <=> PLCT + Acceptor (rxn21135; gapfilling)
2-Oxoglutarate + 3-Aminopropanesulfonate <=> L-Glutamate + 3-sulfopropaldehyde (rxn21136; gapfilling)
H2O + 3-sulfopropaldehyde + NAD-P-OR-NOP <=> 2 H+ + 3-sulfopropanoate + NADH-P-OR-NOP (rxn21137; gapfilling)
2-phosphono-formylglycerate <=> H2O + Carboxyphosphonoenolpyruvate (rxn21142; gapfilling)
phosphinomethylisomalate => CO2 + H+ + 4-(Hydroxyphosphinyl)-2-oxobutyric acid (rxn21144; gapfilling)
H+ + 4-(Hydroxyphosphinyl)-2-oxobutyric acid + Aminated-Amine-Donors <=> Demethylphosphinothricin + Deaminated-Amine-Donors (rxn21145; gapfilling)
H2O + 3-Phosphoglycerate + Phosphonoformyl-CMP <=> Phosphate + CMP + H+ + 2-phosphono-formylglycerate (rxn21146; gapfilling)
H2O + H+ + Formylphosphonate + Acceptor <=> Foscarnet + Donor-H2 (rxn21147; gapfilling)
2 L-Alanine + N-Adpt <=> 2 H2O + N-acetyl-demethyl-PTT (rxn21149; gapfilling)
Methylcobalamin + N-acetyl-demethyl-PTT <=> H+ + Vitamin B12r + N-acetyl-PTT (rxn21150; gapfilling)
NH3 + 3 H+ + 3,4-Bis(7-chloroindol-3-yl)pyrrole-2,5-dicarboxylate => 2 2-Imino-3-(7-chloroindol-3-yl)propanoate (rxn21154; gapfilling)
2 H+ + 2 S-Sulfanylglutathione <=> H2S + GS3G (rxn21156; gapfilling)
H2O + Tetrathionate <=> Sulfate + H+ + S + H2S2O3 (rxn21157; gapfilling)
Cadaverine + Deaminated-Amine-Donors <=> H2O + H+ + Piperideine + Aminated-Amine-Donors (rxn21158; gapfilling)
2 H2O + delta1-Piperideine-6-L-carboxylate + NAD-P-OR-NOP <=> H+ + L-2-Aminoadipate + NADH-P-OR-NOP (rxn21159; gapfilling)
2 H2O + NAD + delta1-Piperideine-6-L-carboxylate <=> NADH + H+ + L-2-Aminoadipate (rxn21161; gapfilling)
Dihydroneopterin <=> 7,8-dihydromonapterin (rxn21162; gapfilling)
Glycolaldehyde + 6-hydroxymethyl dihydropterin => 7,8-dihydromonapterin (rxn21163; gapfilling)
H+ + beta-D-Glucose + BE 13793C => H2O + ED 110 (rxn21165; gapfilling)
2-Oxoglutarate + 3-O-methyldopa <=> L-Glutamate + 3-methoxy-4-hydroxyphenylpyruvate (rxn21169; gapfilling)
NADH + H+ + 3-methoxy-4-hydroxyphenylpyruvate <=> NAD + 3-methoxy-4-hydroxyphenyllactate (rxn21170; gapfilling)
3-phosphoadenylylsulfate + 24-epicathasterone <=> Adenosine 3-5-bisphosphate + 24-Epicathasterone-Sulfates (rxn21177; gapfilling)
3-phosphoadenylylsulfate + 24-epicathasterone => Adenosine 3-5-bisphosphate + H+ + 24-epicathasterone-22-O-sulfate (rxn21178; gapfilling)
S-Adenosyl-L-methionine + DMK-7 => S-Adenosyl-homocysteine + H+ + Menaquinone 7 (rxn21180; gapfilling)
H+ + 2-hydroxy-5-carboxymuconate-6-semialdehyde => CO2 + 2-Hydroxymuconic semialdehyde (rxn21190; gapfilling)
ATP + L-Glutamate + ABEE => PPi + AMP + H+ + 4-aminobenzoyl-glutamate (rxn21191; gapfilling)
ATP + L-Glutamate + Benzoate => PPi + AMP + H+ + BA-Glu (rxn21193; gapfilling)
ATP + L-Glutamate + 4-Hydroxybenzoate => PPi + AMP + H+ + 4HBA-Glu (rxn21194; gapfilling)
GSH + (+)-(betaS)-MPHPV <=> Guaiacol + GS-HPV I (rxn21206; gapfilling)
GSH + (-)-(betaR)-MPHPV <=> Guaiacol + GS-HPV I (rxn21207; gapfilling)
GSH + GS-HPV I <=> Oxidized glutathione + HPV (rxn21209; gapfilling)
O2 + L-Tryptophan => H2O2 + 2-imino-3-(indol-3-yl)propanoate (rxn21218; gapfilling)
NH3 + 3 H+ + chromopyrrolate => 2 2-imino-3-(indol-3-yl)propanoate (rxn21219; gapfilling)
3 NADH + 2 O2 + 3 H+ + chromopyrrolate => 3 H2O + 3 NAD + 2 CO2 + K-252c (rxn21220; gapfilling)
dTDP-rhamnose + K-252c => H+ + dTDP + K-252d (rxn21221; gapfilling)
K-252c + TDP-2-deoxy-5-keto-dihydrostreptose <=> H+ + dTDP + 2-deoxy-5-keto-dihydrostreptosyl-K252c (rxn21222; gapfilling)
2-deoxy-5-keto-dihydrostreptosyl-K252c <=> 2 H+ + K-252b (rxn21223; gapfilling)
K-252b + Methylated-methyl-acceptors <=> K-252a + Demethylated-methyl-acceptors (rxn21224; gapfilling)
S-Adenosyl-L-methionine + 3'-O-demethyl-4'-N-demethyl-staurosporine <=> S-Adenosyl-homocysteine + H+ + 3'-Demethylstaurosporine (rxn21226; gapfilling)
holyrine B <=> H2O + 3'-O-demethyl-4'-N-demethyl-staurosporine (rxn21227; gapfilling)
dTDP-L-ristosamine + K-252c => H+ + dTDP + holyrine A (rxn21228; gapfilling)
O2 + 2 H+ + holyrine A => H2O + holyrine B (rxn21229; gapfilling)
Inositol 3-phosphate + CDP-2,3-bis-O-(geranylgeranyl)-sn-glycerol => CMP + H+ + AIP (rxn21230; gapfilling)
H2O + AIP <=> Phosphate + AI (rxn21232; gapfilling)
H2O + DMSP => H+ + Methyl sulfide + Hydracrylic acid (rxn21235; gapfilling)
H2O + 1-PHOSPHATIDYL-1D-MYO-INOSITOL-35-BISPH <=> Phosphate + CPD-177 (rxn21236; gapfilling)
H2O + Inositol 1,3,4,5,6-pentakisphosphate <=> Phosphate + Inositol 1,4,5,6-tetrakisphosphate (rxn21246; gapfilling)
H2O + Inositol 1,4,5,6-tetrakisphosphate <=> Phosphate + Ins(1,4,5)P3 (rxn21248; gapfilling)
H2O + 1-PHOSPHATIDYL-1D-MYO-INOSITOL-34-BISPH <=> Phosphate + CPD-1108 (rxn21250; gapfilling)
H2O + 1D-myo-inositol (2) monophosphate <=> Phosphate + L-Inositol (rxn21255; gapfilling)
H2O + Inositol 1,3,4,5,6-pentakisphosphate <=> Phosphate + Inositol 3,4,5,6-tetrakisphosphate (rxn21256; gapfilling)
Inositol 1,3,4,6-tetrakisphosphate <=> Inositol 1,3,4,5-tetrakisphosphate (rxn21257; gapfilling)
ATP + CPD-177 <=> ADP + H+ + 1-PHOSPHATIDYL-1D-MYO-INOSITOL-34-BISPH (rxn21258; gapfilling)
H2O + 1-PHOSPHATIDYL-1D-MYO-INOSITOL-35-BISPH <=> Phosphate + 1-PHOSPHATIDYL-1D-MYO-INOSITOL-5-PHOSPHA (rxn21260; gapfilling)
H2O + CPD-1108 <=> Phosphate + L-1-phosphatidyl-inositols (rxn21262; gapfilling)
H2O + 1-PHOSPHATIDYL-1D-MYO-INOSITOL-5-PHOSPHA <=> Phosphate + L-1-phosphatidyl-inositols (rxn21265; gapfilling)
H2O + DIPHOSPHO-1D-MYO-INOSITOL-TETRAKISPHOSPH => Phosphate + 2 H+ + Inositol 1,3,4,5,6-pentakisphosphate (rxn21266; gapfilling)
H2O + 1,5-bisdiphosphoinositol-1D-myo-inositol (2,3,4,6)tetrakisphosphate => Phosphate + 2 H+ + 5-PP-InsP5 (rxn21268; gapfilling)
H2O + Adenosine 5'-pentaphosphate <=> Phosphate + H+ + Adenosine tetraphosphate (rxn21269; gapfilling)
ATP + H+ + 3-PP-InsP5 <=> ADP + 3,5-bisdiphosphoinositol-1D-myo-inositol (2,3,4,6)tetrakisphosphate (rxn21271; gapfilling)
ATP + H+ + 1-Diphosinositol pentakisphosphate <=> ADP + 1,5-bisdiphosphoinositol-1D-myo-inositol (2,3,4,6)tetrakisphosphate (rxn21273; gapfilling)
H2O + 1,5-bisdiphosphoinositol-1D-myo-inositol (2,3,4,6)tetrakisphosphate => Phosphate + 2 H+ + 1-Diphosinositol pentakisphosphate (rxn21275; gapfilling)
H2O + 3,5-bisdiphosphoinositol-1D-myo-inositol (2,3,4,6)tetrakisphosphate => Phosphate + 2 H+ + 3-PP-InsP5 (rxn21276; gapfilling)
ATP + H+ + 5-PP-InsP5 <=> ADP + 3,5-bisdiphosphoinositol-1D-myo-inositol (2,3,4,6)tetrakisphosphate (rxn21279; gapfilling)
NADPH + Dehydroascorbate <=> NADP + L-Ascorbate (rxn21280; gapfilling)
L-Ascorbate + H+ + Acceptor <=> Ascorbate radical + Donor-H2 (rxn21281; gapfilling)
ATP + Inositol 3-phosphate => ADP + H+ + 1D-myo-inositol (3,6)-bisphosphate (rxn21282; gapfilling)
ATP + 1D-myo-inositol (3,6)-bisphosphate => ADP + H+ + 1D-myo-inositol (3,4,6)-trisphosphate (rxn21283; gapfilling)
ATP + 1D-myo-inositol (3,4,6)-trisphosphate => ADP + H+ + Inositol 1,3,4,6-tetrakisphosphate (rxn21284; gapfilling)
H2O + Acrylyl-CoA => CoA + H+ + Acrylate (rxn21285; gapfilling)
2 H2O + Acrylyl-CoA => CoA + H+ + Hydracrylic acid (rxn21286; gapfilling)
H+ + 2 L-Threonine + 3 2,3-Dihydroxybenzoate + Bis(3-aminopropyl)amine <=> 7 H2O + Vibriobactin (rxn21287; gapfilling)
L-Threonine + 2,3-dihydroxybenzoate-VibB + VibF <=> 2 H2O + dihydroxyphenyl-5-methyloxazoline-VibF + VibB (rxn21288; gapfilling)
Bis(3-aminopropyl)amine + 2,3-dihydroxybenzoate-VibB <=> H2O + DHB-NSPD + VibB (rxn21289; gapfilling)
(2,3-Dihydroxybenzoyl)adenylate + VibB <=> AMP + 2,3-dihydroxybenzoate-VibB (rxn21290; gapfilling)
dihydroxyphenyl-5-methyloxazoline-VibF + DHB-NSPD <=> H+ + DHP-mOx-NS-DHB + VibF (rxn21291; gapfilling)
dihydroxyphenyl-5-methyloxazoline-VibF + DHP-mOx-NS-DHB <=> H+ + Vibriobactin + VibF (rxn21292; gapfilling)
Succinyl-CoA + 1-amino-5-hydroxyaminopentane <=> CoA + 3-[(5-aminopentyl)hydroxycarbamoyl] propanoate (rxn21295; gapfilling)
ATP + 3 3-[(5-aminopentyl)hydroxycarbamoyl] propanoate => H2O + PPi + AMP + H+ + deferrioxamine G (rxn21296; gapfilling)
ATP + deferrioxamine G => PPi + AMP + H+ + deferrioxamine E (rxn21297; gapfilling)
Acetyl-CoA + 1-amino-5-hydroxyaminopentane <=> CoA + N-(5-aminopentyl)-N-hydroxyacetamide (rxn21298; gapfilling)
ATP + 3 3-[(5-aminopentyl)hydroxycarbamoyl] propanoate <=> H2O + ADP + Phosphate + H+ + deferrioxamine G (rxn21300; gapfilling)
ATP + 2 3-[(5-aminopentyl)hydroxycarbamoyl] propanoate + N-(5-aminopentyl)-N-hydroxyacetamide => H2O + PPi + AMP + H+ + Deferoxamine (rxn21301; gapfilling)
NADPH + O2 + H+ + Vitamin E => H2O + NADP + 13'-OH-alpha-tocopherol (rxn21302; gapfilling)
13'-OH-alpha-tocopherol => 5'-alpha-CMBHC (rxn21304; gapfilling)
5'-alpha-CMBHC <=> alpha-CEHC (rxn21305; gapfilling)
O2 + H+ + Putrescine => H2O + N-hydroxyputrescine (rxn21306; gapfilling)
Succinyl-CoA + N-hydroxyputrescine <=> CoA + N-hydroxy-N-succinyl-putrescine (rxn21307; gapfilling)
ATP + 2 N-hydroxy-N-succinyl-putrescine => PPi + AMP + H+ + pre-putrebactin (rxn21308; gapfilling)
ATP + pre-putrebactin => PPi + AMP + H+ + putrebactin (rxn21309; gapfilling)
NADPH + O2 + H+ + N-hydroxy-N-succinyl-putrescine => H2O + NADP + 3-[4-amino-3-hydroxybutyl]-hydroxy-carbamoyl-propanoate (rxn21310; gapfilling)
ATP + 2 3-[4-amino-3-hydroxybutyl]-hydroxy-carbamoyl-propanoate => PPi + AMP + H+ + pre-alcaligin (rxn21311; gapfilling)
ATP + pre-alcaligin => PPi + AMP + H+ + alcaligin (rxn21312; gapfilling)
ATP + pre-bisucaberin => PPi + AMP + H+ + bisucaberin (rxn21313; gapfilling)
ATP + 2 3-[(5-aminopentyl)hydroxycarbamoyl] propanoate => PPi + AMP + H+ + pre-bisucaberin (rxn21314; gapfilling)
Isopentenyldiphosphate + (2Z,6Z,10E)-tetraprenyl diphosphate => PPi + (2Z,6Z,10Z,14E)-pentaprenyl diphosphate (rxn21316; gapfilling)
Isopentenyldiphosphate + (2Z,6Z,10Z,14E)-pentaprenyl diphosphate => PPi + (2Z,6Z,10Z,14Z,18E)-hexaprenyl diphosphate (rxn21317; gapfilling)
Isopentenyldiphosphate + (2Z,6Z,10Z,14Z,18E)-hexaprenyl diphosphate => PPi + (2Z,6Z,10Z,14Z,18Z,22E)-heptaprenyl diphosphate (rxn21318; gapfilling)
Isopentenyldiphosphate + (2Z,6Z,10Z,14Z,18Z,22E)-heptaprenyl diphosphate => PPi + (2Z,6Z,10Z,14Z,18Z,22Z,26E)-octaprenyl diphosphate (rxn21319; gapfilling)
O2 + Saturated-Fatty-Acyl-CoA <=> H2O2 + TRANS-D2-ENOYL-COA (rxn21320; gapfilling)
H2O + (2Z,6Z,10Z,14Z,18Z,22Z,26Z,30Z,34E)-Decaprenyl diphosphate => Phosphate + H+ + Decaprenol phosphate (rxn21321; gapfilling)
Decaprenol phosphate + UDP-N-acetylmuramoyl-L-Ala-D-gamma-Glu-6-carboxy-L-Lys-(D-Ala)2 <=> UMP + N-acetylmuramoyl-pentapeptide-diphospho-decaprenol (rxn21322; gapfilling)
UDP-N-acetylglucosamine + N-acetylmuramoyl-pentapeptide-diphospho-decaprenol <=> UDP + H+ + GlcNAc-(1->4)-MurNAc-pentapeptide-diphospho-decaprenol (rxn21323; gapfilling)
Ethanol + Ubiquinones <=> Acetaldehyde + Ubiquinols (rxn21330; gapfilling)
Dimethyl selenide => Selenomethionine (rxn21339; gapfilling)
Selenocysteine <=> Selenomethionine (rxn21340; gapfilling)
H+ + 1-4-Dihydroxy-2-naphthoate + all-trans-Heptaprenyl diphosphate => CO2 + PPi + DMKH2-7 (rxn21343; gapfilling)
H+ + Solanesyl diphosphate + 1-4-Dihydroxy-2-naphthoate => CO2 + PPi + DMKH2-9 (rxn21345; gapfilling)
H+ + 1-4-Dihydroxy-2-naphthoate + all-trans-Decaprenyl diphosphate => CO2 + PPi + DMKH2-10 (rxn21346; gapfilling)
H+ + 1-4-Dihydroxy-2-naphthoate + all-trans-undecaprenyl diphosphate => CO2 + PPi + DMKH2-11 (rxn21347; gapfilling)
H+ + 1-4-Dihydroxy-2-naphthoate + all-trans-dodecaprenyl diphosphate => CO2 + PPi + demethylmenaquinol-12 (rxn21348; gapfilling)
H+ + 1-4-Dihydroxy-2-naphthoate + all-trans-tridecaprenyl diphosphate => CO2 + PPi + DMKH2-13 (rxn21349; gapfilling)
2-Aceto-2-hydroxybutanoate <=> 3-Hydroxy-3-methyl-2-oxopentanoate (rxn21356; gapfilling)
3-phosphoadenylylsulfate + 6-Hydroxymelatonin => Adenosine 3-5-bisphosphate + H+ + 6-hydroxymelatonin sulfate ester (rxn21359; gapfilling)
3-phosphoadenylylsulfate + N-Acetylserotonin => Adenosine 3-5-bisphosphate + H+ + N-acetyl-5-hydroxytryptamine sulfate (rxn21360; gapfilling)
UDPglucuronate + N-Acetylserotonin <=> UDP + H+ + N-acetyl-5-hydroxytryptamine glucuronide (rxn21361; gapfilling)
S-Adenosyl-L-methionine + Selenocysteine <=> S-Adenosyl-homocysteine + H+ + Se-Methylselenocysteine (rxn21362; gapfilling)
Dimethyl selenide => Se-Methylselenomethionine (rxn21364; gapfilling)
H2O + O2 + 5-MeOT => NH3 + H2O2 + 5-methoxyindoleacetaldehyde (rxn21368; gapfilling)
H2O + Acceptor + 5-methoxyindoleacetaldehyde <=> 5-Methoxyindoleacetate + Donor-H2 (rxn21369; gapfilling)
5-methoxyindoleacetaldehyde + Donor-H2 <=> Acceptor + 1H-indole-3-ethanol, 5-methoxy- (rxn21370; gapfilling)
dTDP-rhamnose + GlcNAc-PP-C50 <=> H+ + dTDP + Rha-GlcNAc-P-P-C50 (rxn21371; gapfilling)
UDP-D-galacto-1,4-furanose + Rha-GlcNAc-P-P-C50 <=> UDP + H+ + beta-D-Galf-Rha-GlcNAc-P-P-C50 (rxn21373; gapfilling)
UDP-D-galacto-1,4-furanose + beta-D-Galf-Rha-GlcNAc-P-P-C50 <=> UDP + H+ + beta-D-Galf-(1->5)-beta-D-Galf-Rha-GlcNAc-P-P-C50 (rxn21375; gapfilling)
H+ + PRPP + Decaprenol phosphate <=> PPi + decaprenylphosphoryl-beta-D-5-phosphoribose (rxn21378; gapfilling)
H2O + decaprenylphosphoryl-beta-D-5-phosphoribose <=> Phosphate + DPR (rxn21380; gapfilling)
DPR + NAD-P-OR-NOP <=> H+ + DPX + NADH-P-OR-NOP (rxn21381; gapfilling)
H+ + DPX + NADH-P-OR-NOP <=> decaprenylphosphoryl-beta-D-arabinofuranose + NAD-P-OR-NOP (rxn21384; gapfilling)
H2O2 + 2 H+ + phenoxy radical VII => H2O + phenoxy radical VI (rxn21389; gapfilling)
UDP-D-galacto-1,4-furanose + 1-6-Galactofuran <=> UDP + H+ + 1-5-Galactofuran (rxn21392; gapfilling)
3 decaprenylphosphoryl-beta-D-arabinofuranose + (Galf)30-Rha-GlcNAc-P-P-C50 => 6 H+ + 3 Decaprenol phosphate + (Araf)3(Galf)30-Rha-GlcNAc-P-P-C50 (rxn21393; gapfilling)
FAD + L-Tryptophan + H+ + Cl- <=> FADH2 + 5-chloro-L-tryptophan (rxn21402; gapfilling)
NADPH + 3 S-Adenosyl-L-methionine + 8 H+ + Malonyl-CoA + 3 L-Cysteine + salicylate-adenylate => 8 H2O + NADP + CoA + AMP + 3 S-Adenosyl-homocysteine + Yersiniabactin (rxn21403; gapfilling)
ATP + H+ + SALC => PPi + salicylate-adenylate (rxn21406; gapfilling)
NADPH + S-Adenosyl-L-methionine + 2 L-Cysteine + SALC <=> 4 H2O + NADP + S-Adenosyl-homocysteine + Pyochelin (rxn21407; gapfilling)
ATP + H+ + L-Cysteine => PPi + cysteine-AMP (rxn21408; gapfilling)
salicylate-adenylate + CPD-12092 <=> AMP + H+ + CPD-12086 (rxn21409; gapfilling)
cysteine-AMP + PchF <=> AMP + H+ + CPD-12087 (rxn21410; gapfilling)
CPD-12086 <=> H2O + H+ + CPD-12088 (rxn21411; gapfilling)
CPD-12087 + CPD-12088 <=> H2O + H+ + CPD-12089 + PchE (rxn21412; gapfilling)
NADPH + H+ + CPD-12089 <=> NADP + CPD-12090 (rxn21413; gapfilling)
S-Adenosyl-L-methionine + CPD-12090 <=> S-Adenosyl-homocysteine + H+ + CPD-12091 (rxn21414; gapfilling)
H2O + CPD-12091 <=> H+ + Pyochelin + PchF (rxn21415; gapfilling)
cysteine-AMP + PchE <=> AMP + H+ + CPD-12092 (rxn21416; gapfilling)
L-Glutamate + L-Lysine + L-Arginine + 2 L-Serine + L-Tyrosine + 2 L-Threonine + L-2,4-Diaminobutyrate + 2 N5-formyl-N5-hydroxy-L-ornithine <=> 12 H2O + ferribactin (rxn21417; gapfilling)
10-Formyltetrahydrofolate + N5-hydroxy-L-ornithine => Tetrahydrofolate + N5-formyl-N5-hydroxy-L-ornithine (rxn21418; gapfilling)
O2 + Ornithine + H+ => H2O + N5-hydroxy-L-ornithine (rxn21419; gapfilling)
O2 + ferribactin => H2O + H+ + Pyoverdine I (rxn21420; gapfilling)
Acetyl-CoA + N5-hydroxy-L-ornithine <=> CoA + N5-acetyl-N5-hydroxy-L-ornithine (rxn21421; gapfilling)
H2O + ATP + General-Protein-Substrates <=> ADP + Phosphate + 2 Peptides (rxn21426; gapfilling)
Glyoxalate + Ureidoglycine <=> Glycine + Oxalurate (rxn21430; gapfilling)
L-Galactono-1,4-lactone + Acceptor <=> L-Ascorbate + H+ + Donor-H2 (rxn21440; gapfilling)
Menaquinol6 + Acceptor <=> Menaquinone6 + Donor-H2 (rxn21441; gapfilling)
Acceptor + MKH2-7 <=> Menaquinone 7 + Donor-H2 (rxn21442; gapfilling)
Menaquinol 8 + Acceptor <=> Menaquinone 8 + Donor-H2 (rxn21443; gapfilling)
Acceptor + MKH2-9 <=> MK-9 + Donor-H2 (rxn21444; gapfilling)
Acceptor + MKH2-10 <=> MK-10 + Donor-H2 (rxn21445; gapfilling)
Acceptor + MKH2-11 <=> MK-11 + Donor-H2 (rxn21446; gapfilling)
Acceptor + MKH2-12 <=> MK-12 + Donor-H2 (rxn21447; gapfilling)
Acceptor + MKH2-13 <=> MK-13 + Donor-H2 (rxn21448; gapfilling)
Acceptor + DMKH2-6 <=> DMK-6 + Donor-H2 (rxn21449; gapfilling)
Acceptor + DMKH2-7 <=> DMK-7 + Donor-H2 (rxn21450; gapfilling)
2-Demethylmenaquinol 8 + Acceptor <=> 2-Demethylmenaquinone 8 + Donor-H2 (rxn21451; gapfilling)
Acceptor + DMKH2-9 <=> DMK-9 + Donor-H2 (rxn21452; gapfilling)
Acceptor + DMKH2-10 <=> DMK-10 + Donor-H2 (rxn21453; gapfilling)
Acceptor + DMKH2-11 <=> DMK-11 + Donor-H2 (rxn21454; gapfilling)
Acceptor + demethylmenaquinol-12 <=> DMK-12 + Donor-H2 (rxn21455; gapfilling)
Acceptor + DMKH2-13 <=> DMK-13 + Donor-H2 (rxn21456; gapfilling)
H+ + Malonyl-CoA + 2-hydroxybenzoyl-CoA => CoA + CO2 + 3-oxomelilotoyl-CoA (rxn21457; gapfilling)
H+ + cis-enol-3-oxomelilotoyl-CoA => 3-oxomelilotoyl-CoA (rxn21458; gapfilling)
NH3 + NO + Donor-H2 <=> H2O + Hydrazine + Acceptor (rxn21460; gapfilling)
4 H2O + PqqA-Proteins-with-linked-Glu-Tyr <=> 2-amino-4-[5-(2-amino-2-carboxylatoethyl)-2-hydroxyphenyl]pentanedioate + PqqA-Cleaved-C-terminus + PqqA-Cleaved-N-terminus + TRIPEPTIDES (rxn21462; gapfilling)
O2 + 6-(2-amino-2-carboxylatoethyl)-1,2,3,4-tetrahydroquinoline-2,4-dicarboxylate => 3a-(2-amino-2-carboxyethyl)-4,5-dioxo-4,5,6,7,8,9-hexahydroquinoline-7,9-dicarboxylate (rxn21465; gapfilling)
3 O2 + 3a-(2-amino-2-carboxyethyl)-4,5-dioxo-4,5,6,7,8,9-hexahydroquinoline-7,9-dicarboxylate => 2 H2O + 2 H2O2 + 3 H+ + Pyrroloquinoline-quinone (rxn21466; gapfilling)
H+ + alpha-D-Glucose + 3-butenyl-thiohydroximate-O-sulfate => H2O + Gluconapin (rxn21467; gapfilling)
H+ + alpha-D-Glucose + 2-propenyl-thiohydroximate-O-sulfate => H2O + Sinigrin (rxn21468; gapfilling)
H2O + D-Amino-Acids + ETR-Quinones <=> NH3 + 2-Oxo-carboxylates + ETR-Quinols (rxn21474; gapfilling)
NH3 + 2-Oxo-5-guanidinopentanoate + NADH-P-OR-NOP <=> L-Arginine + NAD-P-OR-NOP (rxn21476; gapfilling)
D-Proline + Ubiquinones <=> H+ + 1-Pyrroline-2-carboxylate + Ubiquinols (rxn21478; gapfilling)
Globin-Fragments <=> Large-peptides (rxn21486; gapfilling)
beta-hematin <=> Hemozoin (rxn21487; gapfilling)
Large-peptides <=> Small-peptides (rxn21488; gapfilling)
Small-peptides <=> DIPEPTIDES (rxn21489; gapfilling)
S-Adenosyl-L-methionine + 26,27-dehydrozymosterol => S-Adenosyl-homocysteine + H+ + 24-alkyl sterol 1 (rxn21490; gapfilling)
O2 + H+ + Ferrohemoglobins <=> Oxyhemoglobins (rxn21493; gapfilling)
O2 + 3-Methylcatechol => H+ + 2-hydroxy-6-oxohepta-2,4-dienoate (rxn21499; gapfilling)
O2 + 4-Methylcatechol => H+ + 2-hydroxy-5-methyl-6-oxohexa-2,4-dienoate (rxn21500; gapfilling)
Oleate <=> Icosenoic acid (rxn21502; gapfilling)
H2O + Oleate <=> 2 H+ + Ricinoleic acid (rxn21503; gapfilling)
2 H+ + densipolate => Ricinoleic acid (rxn21504; gapfilling)
auricolate => lesquerolate (rxn21505; gapfilling)
H2O + Icosenoic acid <=> 2 H+ + lesquerolate (rxn21506; gapfilling)
Ethanol + Ricinoleic acid <=> H2O + lesquerolate (rxn21507; gapfilling)
densipolate <=> auricolate (rxn21508; gapfilling)
H+ + Nitrate + ETR-Quinols <=> H2O + Nitrite + ETR-Quinones (rxn21509; gapfilling)
Formate + H+ + ETR-Quinones <=> CO2 + ETR-Quinols (rxn21537; gapfilling)
Cyclic-Alcohols + Quinones <=> Cyclic-Ketones + Reduced-Quinones (rxn21567; gapfilling)
O2 + Progesterone + FERREDOXIN-MONOMER <=> H2O + 15beta-Hydroxyprogesterone + OX-FERREDOXIN (rxn21568; gapfilling)
UDP-xylose + Glc-EGF-like-domain <=> UDP + Xyl-Glc-EGF-like-domain (rxn21569; gapfilling)
CoA + 3-(4-hydroxyphenyl)-3-keto-propanoyl-CoA <=> Acetyl-CoA + 4-Hydroxybenzoyl-CoA (rxn21573; gapfilling)
1-phenyl-7-(3,4-dihydroxyphenyl)-hepta-1,3-dien-5-one <=> 6 H+ + 1H-phenalen-1-one, 2,6-dihydroxy-9-phenyl- (rxn21574; gapfilling)
2-hydroxy-9-phenyl-phenalen-1-one => 1H-phenalen-1-one, 2,6-dihydroxy-9-phenyl- (rxn21575; gapfilling)
1-phenyl-7-(3,4-dihydroxyphenyl)-hepta-1,3-dien-5-one <=> 2 H+ + 4-[(4E,6E)-3-oxo-7-phenylhepta-4,6-dien-1-yl]cyclohexa-3,5-diene-1,2-dione (rxn21576; gapfilling)
4-[(4E,6E)-3-oxo-7-phenylhepta-4,6-dien-1-yl]cyclohexa-3,5-diene-1,2-dione <=> 2-hydroxy-9-phenyl-phenalen-1-one (rxn21577; gapfilling)
(4E,6E)-1-(4-hydroxyphenyl)-7-phenylhepta-4,6-dien-3-one => 1-phenyl-7-(3,4-dihydroxyphenyl)-hepta-1,3-dien-5-one (rxn21578; gapfilling)
1H-Phenalen-1-one, 2-methoxy-9-phenyl- => 2-hydroxy-9-phenyl-phenalen-1-one (rxn21582; gapfilling)
Spermidine + 3 Feruloyl-CoA => 3 CoA + 3 H+ + N1,N5,N10-Triferuloyl spermidine (rxn21584; gapfilling)
3 O2 + N1,N5,N10-Triferuloyl spermidine + 3 Donor-H2 <=> 3 H2O + N1,N5,N10-Tri-(hydroxyferuloyl)-spermidine + 3 Acceptor (rxn21587; gapfilling)
S-Adenosyl-L-methionine + N1,N5,N10-Tri-(hydroxyferuloyl)-spermidine <=> S-Adenosyl-homocysteine + H+ + N',N''-bis(5-hydroxyferuloyl)-N'''-sinapoylspermidine (rxn21588; gapfilling)
Benzoyl-CoA + 2-phenylethanol => CoA + 2-phenylethyl benzoate (rxn21590; gapfilling)
S-Adenosyl-L-methionine + Cl- <=> S-Adenosyl-homocysteine + Methyl chloride (rxn21591; gapfilling)
S-Adenosyl-L-methionine + HBr <=> S-Adenosyl-homocysteine + Methyl bromide (rxn21592; gapfilling)
H2O + Benzyl benzoate <=> H+ + Benzoate + Phenylcarbinol (rxn21595; gapfilling)
H2O + DIACYLGLYCEROL-PYROPHOSPHATE <=> Phosphate + 2 H+ + L-PHOSPHATIDATE (rxn21600; gapfilling)
Neryl diphosphate => PPi + (+)-2-carene (rxn21605; gapfilling)
beta-D-Glucose 6-phosphate + Oxidized-Factor-F420 <=> 6-phospho-D-glucono-1-5-lactone + Reduced-Factor-F420 (rxn21606; gapfilling)
GlcNAc-(1->4)-MurNAc(oyl-L-Ala-gamma-D-iGln-L-Lys-D-Ala-D-Ala)-diphosphoundecaprenol + Charged-GLY-tRNAs <=> GlcNAc-(1->4)-MurNAc(oyl-L-Ala-gamma-D-iGln-L-Lys-(Gly)-D-Ala-D-Ala)-diphosphoundecaprenol + GLY-tRNAs (rxn21614; gapfilling)
GlcNAc-(1->4)-MurNAc(oyl-L-Ala-gamma-D-iGln-L-Lys-(Gly)-D-Ala-D-Ala)-diphosphoundecaprenol + 2 Charged-GLY-tRNAs <=> GlcNAc-(1->4)-MurNAc(oyl-L-Ala-gamma-D-iGln-L-Lys-(Gly)3-D-Ala-D-Ala)-diphosphoundecaprenol + 2 GLY-tRNAs (rxn21615; gapfilling)
GlcNAc-(1->4)-MurNAc(oyl-L-Ala-gamma-D-iGln-L-Lys-(Gly)3-D-Ala-D-Ala)-diphosphoundecaprenol + 2 Charged-GLY-tRNAs <=> GlcNAc-(1->4)-MurNAc(oyl-L-Ala-gamma-D-Glu-L-Lys-(Gly)5-D-Ala-D-Ala)-diphosphoundecaprenol + 2 GLY-tRNAs (rxn21616; gapfilling)
2 GlcNAc-(1->4)-MurNAc-pentapeptide-diphospho-decaprenol <=> H+ + (2Z,6Z,10Z,14Z,18Z,22Z,26Z,30Z,34E)-Decaprenyl diphosphate + [N-acetylglucosamine-N-acetylmuramoyl-L-alanyl-D-glutamyl-L-lysyl-D-alanyl-D-alanine]2 diphospho-decaprenyl (rxn21617; gapfilling)
L-Alanine + Glycerone-phosphate <=> Pyruvate + serinol phosphate (rxn21621; gapfilling)
H2O + serinol phosphate <=> Phosphate + 2-amino-1,3-propanediol (rxn21622; gapfilling)
N-acetylmuramoyl-L-alanyl-D-isoglutaminyl-N6-(L-alanyl)-L-lysyl-D-alanyl-D-alanine-diphosphoundecaprenyl-N-acetylglucosamine + Charged-ALA-tRNAs <=> ALA-tRNAs + UDP-N-acetylmuramoyl-L-alanyl-D-isglutaminyl-N6-(L-alanyl-L-alanyl)-L-lysyl-D-alanyl-D-alanine (rxn21623; gapfilling)
GlcNAc-(1->4)-MurNAc(oyl-L-Ala-gamma-D-iGln-L-Lys-D-Ala-D-Ala)-diphosphoundecaprenol + Charged-ALA-tRNAs <=> ALA-tRNAs + N-acetylmuramoyl-L-alanyl-D-isoglutaminyl-N6-(L-alanyl)-L-lysyl-D-alanyl-D-alanine-diphosphoundecaprenyl-N-acetylglucosamine (rxn21625; gapfilling)
H+ + UDP-N-acetylmuramoyl-L-alanyl-D-glutamyl-N6-(L-alanyl)-L-lysyl-D- alanyl-D-alanine + Charged-SER-tRNAs <=> UDP-N-acetylmuramoyl-L-alanyl-D-glutamyl-N6-(L-alanyl-L-seryl)-L-lysyl-D-alanyl-D-alanine + SER-tRNAs (rxn21626; gapfilling)
Cytochromes-C-Oxidized + POLYVINYL-ALCOHOL <=> 4 H+ + Cytochromes-C-Reduced + Oxidized-Polyvinyl-Alcohol (rxn21628; gapfilling)
O2 + 2-Oxoglutarate + HIF-Alpha <=> CO2 + Succinate + 4-hydroxy-L-proline-HIF-Alpha (rxn21632; gapfilling)
O2 + 2-Oxoglutarate + HIF-Alpha <=> CO2 + Succinate + 3-hydroxy-L-asparagine-HIF-Alpha (rxn21634; gapfilling)
L-Glutamine + ribose-5-phosphate + Glyceraldehyde3-phosphate => 3 H2O + Phosphate + Pyridoxal phosphate + L-Glutamate + H+ (rxn21635; gapfilling)
NADPH + O2 + H+ + ddca => H2O + NADP + 12-Hydroxydodecanoic acid (rxn21636; gapfilling)
H2O2 + 2 H+ + HBr + RH <=> 2 H2O + Bromide (rxn21640; gapfilling)
2 Cytochromes-CL-Ox + Primary-Alcohols <=> 2 H+ + Aldehydes + 2 Cytochromes-CL-Red (rxn21641; gapfilling)
2 Cytochromes-C550-Ox + Primary-Alcohols <=> 2 H+ + Aldehydes + 2 Cytochromes-C550-Red (rxn21643; gapfilling)
Acceptor + D-Glucose <=> Gluconolactone + Donor-H2 (rxn21645; gapfilling)
NADH + O2 + H+ + ddca => H2O + NAD + 12-Hydroxydodecanoic acid (rxn21647; gapfilling)
H2O2 + 2 H+ + I- + RH <=> 2 H2O + Iodides (rxn21648; gapfilling)
ATP + NH3 + N-acetylmuramoyl-L-alanyl-D-isoglutaminyl-N-(beta-D-asparatyl)-L-lysyl-D-alanyl-D-alanine-diphosphoundecaprenyl-N-acetylglucosamine => PPi + AMP + H+ + N-acetylmuramoyl-L-alanyl-D-isoglutaminyl-N-(beta-D-asparaginyl)-L-lysyl-D-alanyl-D-alanine-diphosphoundecaprenyl-N-acetylglucosamine (rxn21649; gapfilling)
NADPH + O2 + H+ + ddca => H2O + NADP + omega-1 laurate (rxn21651; gapfilling)
Glucosyl-Ceramides <=> 2 H+ + Glucosyl-Cermaides (rxn21652; gapfilling)
ATP + D-Aspartate + GlcNAc-(1->4)-MurNAc(oyl-L-Ala-gamma-D-iGln-L-Lys-D-Ala-D-Ala)-diphosphoundecaprenol => ADP + Phosphate + H+ + N-acetylmuramoyl-L-alanyl-D-isoglutaminyl-N-(beta-D-asparatyl)-L-lysyl-D-alanyl-D-alanine-diphosphoundecaprenyl-N-acetylglucosamine (rxn21653; gapfilling)
ATP + D-Aspartate + GlcNAc-(1->4)-MurNAc(oyl-L-Ala-gamma-D-iGln-L-Lys-D-Ala)-diphosphoundecaprenol => ADP + Phosphate + H+ + N-acetylmuramoyl-L-alanyl-D-isoglutaminyl-N-(beta-D-asparatyl)-L-lysyl-D-alanine-diphosphoundecaprenyl-N-acetylglucosamine (rxn21655; gapfilling)
UDP-N-acetylglucosamine + N-acetylmuramoyl-L-alanyl-gamma-D-glutamyl-L-lysyl- D-alanyl-diphosphoundecaprenol <=> UDP + H+ + N-acetylmuramoyl-L-alanyl-D-glutamyl-L-lysyl-D-alanine-diphosphoundecaprenyl-N-acetylglucosamine (rxn21657; gapfilling)
di-trans,poly-cis-Undecaprenyl phosphate + UDP-Mur2Ac(oyl-L-Ala-g-D-Glu-L-Lys-D-Ala) <=> UMP + N-acetylmuramoyl-L-alanyl-gamma-D-glutamyl-L-lysyl- D-alanyl-diphosphoundecaprenol (rxn21658; gapfilling)
H2O + Niacin + Acceptor <=> 6-Hydroxynicotinate + Donor-H2 (rxn21664; gapfilling)
ATP + MPT-Synthases <=> PPi + Carboxyadenylated-MPT-synthases (rxn21729; gapfilling)
Acetyl-CoA + fumigaclavine B => CoA + fumigaclavine A (rxn21730; gapfilling)
DMAPP + fumigaclavine A => PPi + fumigaclavine C (rxn21731; gapfilling)
4-Hydroxybenzoate + Polyisoprenyl-Diphosphates <=> PPi + H+ + 4-Hydroxy-3-polyprenylbenzoates (rxn21732; gapfilling)
4-Hydroxybenzoate + all-trans-Heptaprenyl diphosphate => PPi + 3-heptaprenyl-4-hydroxybenzoate (rxn21733; gapfilling)
4-Hydroxybenzoate + all-trans-Decaprenyl diphosphate => PPi + 3-decaprenyl-4-hydroxybenzoate (rxn21734; gapfilling)
S-Adenosyl-L-methionine + 2-(3-Carboxy-3-aminopropyl)-L-histidine <=> S-Adenosyl-homocysteine + H+ + 2-3-CARBOXY-3-METHYLAMMONIOPROPYL-L- (rxn21735; gapfilling)
NAD + DIPHTHAMIDE <=> H+ + Nicotinamide + CPD-12345 (rxn21737; gapfilling)
S-Adenosyl-L-methionine + 3-carboxy-3-dimethylammonio-propyl-L-his <=> S-Adenosyl-homocysteine + DIPHTINE (rxn21738; gapfilling)
S-Adenosyl-L-methionine + 2-3-CARBOXY-3-METHYLAMMONIOPROPYL-L- <=> S-Adenosyl-homocysteine + 2 H+ + 3-carboxy-3-dimethylammonio-propyl-L-his (rxn21739; gapfilling)
H2O + H+ + Ceramides <=> Fatty-Acids + Sphingoids (rxn21740; gapfilling)
ATP + Sphingoids <=> ADP + H+ + Sphingoid-1-phosphates (rxn21743; gapfilling)
ATP + Phytosphingosine => ADP + H+ + phytosphingosine-1-P (rxn21744; gapfilling)
Sphingoid-1-phosphates <=> Phosphoethanolamine + Aldehydes (rxn21745; gapfilling)
S-Adenosyl-L-methionine + 4-(3-Methylbut-2-enyl)-L-tryptophan => S-Adenosyl-homocysteine + H+ + 4-DMA L-abrine (rxn21759; gapfilling)
4-DMA L-abrine <=> chanoclavin (rxn21772; gapfilling)
H2O + Agroclavine => chanoclavin (rxn21773; gapfilling)
O2 + Elymoclavine => H2O + H+ + ergoline-8-carboxylic acid (rxn21777; gapfilling)
ergoline-8-carboxylic acid <=> Lysergic acid (rxn21778; gapfilling)
H2O + 8-oxo-7,8-dihydro-2'-dGTP => PPi + 8-Oxo-dGMP (rxn21779; gapfilling)
H2O + 8-oxo-GTP => PPi + 8-oxo-GMP (rxn21780; gapfilling)
O2 + 2 H+ + DHI => 2 H2O + Indole-5,6-quinone (rxn21786; gapfilling)
H2O + NAD + GLUCURONATE <=> NADH + 2 H+ + Glucarate (rxn21788; gapfilling)
Indole-5,6-quinone + 5,6-Indolequinone-2-carboxylic acid <=> CPD-12378 (rxn21789; gapfilling)
GTP + Hydrogen oxide => 2 H+ + 8-oxo-GTP (rxn21790; gapfilling)
dGTP + Hydrogen oxide => 2 H+ + 8-oxo-7,8-dihydro-2'-dGTP (rxn21791; gapfilling)
Agroclavine => Elymoclavine (rxn21792; gapfilling)
H2O + S-[(Z)-Phenylacetohydroximoyl]-L-glutathione <=> L-Glutamate + N-[(S-(Z)-phenylacetohydroximoyl)-L-cysteinyl]glycine (rxn21817; gapfilling)
H2O + indole-3-acetohydroximoyl-glutathione <=> L-Glutamate + indole-3-acetohydroximoyl-cysteinylglycine (rxn21818; gapfilling)
H2O + 4-methylthiobutylhydroximoyl-glutathione <=> L-Glutamate + 4-methylthiobutylhydroximoyl-cysteinylglycine (rxn21819; gapfilling)
H2O + 5-methylthiopentylhydroximoyl-glutathione <=> L-Glutamate + 5-methylthiopentylhydroximoyl-cysteinylglycine (rxn21820; gapfilling)
H2O + 6-methylthiohexylhydroximoyl-glutathione <=> L-Glutamate + 6-methylthiohexylhydroximoyl-cysteinylglycine (rxn21821; gapfilling)
H2O + 7-methylthioheptylhydroximoyl-glutathione <=> L-Glutamate + 7-methylthioheptylhydroximoyl-cysteinylglycine (rxn21822; gapfilling)
H2O + 8-methylthiooctylhydroximoyl-glutathione <=> L-Glutamate + 8-methylthiooctylhydroximoyl-cysteinylglycine (rxn21823; gapfilling)
H2O + 9-methylthiononylhydroximoyl-glutathione <=> L-Glutamate + 9-methylthiononylhydroximoyl-cysteinylglycine (rxn21824; gapfilling)
H2O + N-[(S-(Z)-phenylacetohydroximoyl)-L-cysteinyl]glycine <=> H+ + Phenylthioacetohydroximate + L-Serylglycine (rxn21825; gapfilling)
H2O + indole-3-acetohydroximoyl-cysteinylglycine <=> H+ + L-Serylglycine + Indolylmethylthiohydroximate (rxn21826; gapfilling)
H+ + L-Serylglycine + 4-Methylthiobutylthiohydroximate => H2O + 4-methylthiobutylhydroximoyl-cysteinylglycine (rxn21827; gapfilling)